Regulator: MT3 (metallothionein 3)
Species: Homo sapiens
Database: CollecTRI2
Regulator class: other regulator or complex
Content: signed links from curated resources and from text mining of abstracts (ExTRI2); counts in brackets are statements of an increase or a decrease

Activated targets (5):
- HIF1A (hypoxia inducible factor 1 subunit alpha): GOA
- LEPR (leptin receptor): GOA
- NFE2L2 (NFE2 like bZIP transcription factor 2): GOA
- MAPK3 (mitogen-activated protein kinase 3): GOA
- HMOX1 (heme oxygenase 1): GOA

Repressed targets (1):
- LAMP1 (lysosome associated membrane protein 1): GOA
